ZNF468: pathway-derived functional interactions
Reactome functional interaction network. Organism: Homo sapiens.

- ZNF468 is acted on by [expression control] ELF1.